protein S-nitrosylation and denitrosylation
Source: HumanCyc, through Pathway Commons. Organism: Homo sapiens.
Genes (1): ADH5
Small molecules (9): S-(hydroxysulfenamide)glutathione(1-); S-nitrosoglutathione(1-); ammonium; glutathionate(1-); glutathione disulfide(2-); hydroxylamine; nitric oxide; peptidyl-cysteine; superoxide
Pathway Commons derived these pairs by rule from the database's reactions. Any PMIDs belong to those reactions, and may not test the pair.

Relations between its molecules:
- S-nitrosoglutathione(1-) is consumed under control of ADH5 [PMID 11260719].
- S-nitrosoglutathione(1-) is used to produce S-(hydroxysulfenamide)glutathione(1-).
- hydroxylamine is used to produce ammonium.
- Each of nitric oxide, peptidyl-cysteine is used to produce superoxide.
- S-(hydroxysulfenamide)glutathione(1-) is used to produce glutathione disulfide(2-), hydroxylamine.
- glutathionate(1-) is used to produce S-nitrosoglutathione(1-), hydroxylamine, peptidyl-cysteine; glutathione disulfide(2-) [PMID 31912, 237878, 807573, 932033, 1569062, 2501828 and 29 more].
- ADH5 controls production of S-(hydroxysulfenamide)glutathione(1-) [PMID 11260719].
- nitric oxide reacts with peptidyl-cysteine.
- S-(hydroxysulfenamide)glutathione(1-) reacts with glutathionate(1-).